N-carbamoylsarcosine amidase (EC 3.5.1.59): catalytic mechanism

Carbamoylsarcosine amidohydrolase (CSHase) is involved in one of two alternative creatine degradative pathways in micro-organisms. Both pathways start with creatinine and end with glycine, but the CSHase containing pathway proceeds via N-methylhydantoin, N-carbamoylsarcosine, and sarcosine.
Reference protein: N-carbamoylsarcosine amidase,  (P32400) of Arthrobacter sp
Reaction: water (CHEBI:15377) + N-carbamoylsarcosine (CHEBI:15737) => carbon dioxide (CHEBI:16526) + ammonia (CHEBI:16134) + sarcosine (CHEBI:15611)

Mechanism proposal 1 (rating 3 of 3): Cys177 is activated as a nucleophile by the general base Asp51, attacking the carbamoyl group of the substrate. The resulting anionic tretrahedral intermediate is stabilised by the cationic lysine side chain of Lys144. Ammonia is eliminated from the enzyme-substrate adduct intermediate. Hydrolysis eliminates Cys177, producing sarcosine, CO2 and NH3. The release of ammonia is thought to be promoted through electrostatic interactions with Asp51.
Step 1. Asp51 deprotonates Cys177, which initiates a nucleophilic attack on the amide carbon of N-carbamoylsarcosine in an addition reaction forming an oxyanion.
Step 2. The oxyanion collapses, eliminating ammonia, which deprotonates the Asp51.
Step 3. Asp51 deprotonates water, which initiates a nucleophilic attack on the carbonyl carbon of the covalently attached intermediate in an addition reaction, forming an oxyanion.
Step 4. The oxyanion collapses, eliminating Cys177, which deprotonates the Asp51.
Step 5. The product spontaneously decarboxylates.
Chemical components: bimolecular nucleophilic addition, enzyme-substrate complex formation, intermediate terminated, overall product formed, native state of enzyme regenerated, enzyme-substrate complex cleavage, unimolecular elimination by the conjugate base, intermediate collapse, deamination, overall reactant used, intermediate formation, reaction occurs outside the enzyme, proton transfer
References: Crystallographic and Fluorescence Studies of Ligand Binding toN-Carbamoylsarcosine Amidohydrolase fromArthrobactersp. (PMID:8913306); Crystal structure of N-carbamyl-d-amino acid amidohydrolase with a novel catalytic framework common to amidohydrolases (PMID:10903946); Crystal structure analysis, refinement and enzymatic reaction mechanism of N-carbamoylsarcosine amidohydrolase from Arthrobacter sp. at 2·0Åresolution (PMID:1381445); Crystal structure and site-directed mutagenesis studies of N-carbamoyl-d-amino-acid amidohydrolase from Agrobacterium radiobacter reveals a homotetramer and insight into a catalytic cleft11Edited by R. Huber (PMID:11237598); Crystal Structure and Mechanism of Catalysis of a Pyrazinamidase fromPyrococcus horikoshii† (PMID:11714269); Crystal structure and molecular modeling study of N-carbamoylsarcosine amidase Ta0454 from Thermoplasma acidophilum (PMID:19932181)

Catalytic residues:
- Asp51 (Asp51 in PDB 1nba chain A, CATH 3.40.50.850): hydrogen bond acceptor, hydrogen bond donor, proton acceptor, proton donor
- Ala172 (Ala172 in PDB 1nba chain A, CATH 3.40.50.850), main-C: electrostatic stabiliser, hydrogen bond acceptor
- Thr173 (Thr173 in PDB 1nba chain A, CATH 3.40.50.850): electrostatic stabiliser, hydrogen bond donor
- Lys144 (Lys144 in PDB 1nba chain A, CATH 3.40.50.850): activator, electrostatic stabiliser, hydrogen bond donor
- Cys177 (Cys177 in PDB 1nba chain A, CATH 3.40.50.850): covalently attached, hydrogen bond acceptor, hydrogen bond donor, nucleofuge, nucleophile, proton acceptor, proton donor
